KIAA1549L (Homo sapiens): relations recorded in Comparative Toxicogenomics Database
Gene-to-gene relations here were derived automatically, often by joining two papers through a shared chemical. They need not mean that one gene acts on the other.

KIAA1549L has its expression controlled by INS [PMID 28628672]; NOG [PMID 27188386]; TGFB1 [PMID 30165855].
KIAA1549L is affected by 17beta-estradiol [PMID 14699072, 30165855]; 2-palmitoylglycerol [PMID 37199045]; 3-isobutyl-1-methyl-7H-xanthine [PMID 28628672]; 4,4'-sulfonyldiphenol [PMID 31601247]; Aflatoxin B2 alpha [PMID 30157460]; FR900359 [PMID 37730182]; N(alpha)-methyl-L-tryptophan [PMID 31054353]; Resveratrol [PMID 23557933]; acrylamide [PMID 32763439]; aflatoxin B1 [PMID 30157460]; aristolochic acid A [PMID 33212167]; atrazine [PMID 22378314]; belinostat [PMID 26272509, 27188386]; benzo[a]pyrene [PMID 27901495]; benzo[a]pyrene diol epoxide I [PMID 20382639]; benzo[e]pyrene [PMID 30157460]; bisphenol A [PMID 31601247]; bisphenol F [PMID 28628672]; cadmium atom [PMID 35301059]; cisplatin [PMID 27392435]; dexamethasone [PMID 28628672]; dorsomorphin [PMID 27188386]; gold molecular entity [PMID 34973136]; indometacin [PMID 28628672]; methapyrilene [PMID 30157460].
KIAA1549L is affected by methylparaben [PMID 31745603]; permethrin [PMID 37047231]; phenylmercury acetate [PMID 26272509, 27188386]; propanal [PMID 26079696]; rotenone [PMID 29955902]; silicon dioxide [PMID 25895662]; sodium arsenite [PMID 34032870]; temozolomide [PMID 31758290]; trichostatin A [PMID 24935251]; triclosan [PMID 30510588]; valproic acid [PMID 23179753, 27188386]; vorinostat [PMID 27188386].